Candidate Homo sapiens genes, from OCR of the figure and alias matching: MYD88, IRAK4, IRAK1, IL1B

Caption: Scheme for Dt-EE-mediated anti-inflammatory activity along the AP-1 signaling pathway.
Paper: Dipterocarpus tuberculatus Roxb. Ethanol Extract Has Anti-Inflammatory and Hepatoprotective Effects In Vitro and In Vivo by Targeting the IRAK1/AP-1 Pathway. Haeyeop Kim, et al. Molecules. 2021 May;26(9):2529. PMC8123704, F5
Pathway figure: Dipterocarpus tuberculatus Roxb. Ethanol Extract Has Anti-Inflammatory and Hepatoprotective Effects In Vitro and In Vivo by Targeting the IRAK1/AP-1 Pathway
